Automatic matches of the figure's words to Homo sapiens gene names (unchecked): DES, SMS, LPP, CERK

Caption: The sphingolipid networks. A schematic view of the interconnected sphingolipid network, which has Cers (purple) forming its central hub. Cer can be synthesized through the de novo pathway (green), initiated by the condensation of l-serine and palmitoyl-CoA; through the SMase pathway (blue), from the degradation of SM catalyzed by different SMases; or through the Salvage pathway (yellow), from the Sph generated by the degradation of complex sphingolipids. Cer can then serve as a substrate for sphingomyelin synthesis by SMS; be phosphorylated by a CerK to generate C1P; or be deacylated by CDases to form Sph, which can in turn be phosphorylated by SphK to produce S1P. S1P can be dephosphorylated by S1P phosphatase (S1PP) to regenerate Sph or be irreversibly degraded by S1P lyase to render ethanolamine 1-phosphate and hexadecenal, an irreversible reaction that provides the only escape pathway from this intricate metabolic network. DES, dihydroceramide desaturase-1; LPP, lipid phosphate phosphatases.
Paper: Sphingolipids as critical players in retinal physiology and pathology. M. Victoria Simon, et al. J Lipid Res. 2021;62:100037. PMC7933806, Fig. 2
Pathway figure: Sphingolipid networks
